EC 1.7.7.1: ferredoxin--nitrite reductase

Class: Oxidoreductases (EC 1.-.-.-) > Acting on other nitrogenous compounds as donors (EC 1.7.-.-) > With an iron-sulfur protein as acceptor (EC 1.7.7.-)
Reaction catalysed:
- 6 oxidized [2Fe-2S]-[ferredoxin] + NH4(+) + 2 H2O = nitrite + 6 reduced [2Fe-2S]-[ferredoxin] + 8 H(+)
Rhea reactions: 6 oxidized [2Fe-2S]-[ferredoxin] + NH4(+) + 2 H2O = nitrite + 6 reduced [2Fe-2S]-[ferredoxin] + 8 H(+) (RHEA:18041)
Cofactors recorded on its proteins: siroheme (7), [4Fe-4S] cluster (7)
Pathways recorded on its proteins:
- Nitrogen metabolism; nitrate reduction (assimilation) (7)

Swiss-Prot proteins (9 in 9 organisms):
- Arabidopsis thaliana (Mouse-ear cress): NIR1 (Q39161)
- Betula pendula (European white birch) (Betula verrucosa): NIR1 (P38500)
- Haloferax mediterranei (strain ATCC 33500 / DSM 1411 / JCM 8866 / NBRC 14739 / NCIMB 2177 / R-4) (Halobacterium mediterranei): nasD (I3R637)
- Leptolyngbya laminosa (Phormidium laminosum): nirA (Q51879)
- Oryza sativa subsp. japonica (Rice): Os01g0357100 (Q42997)
- Pinus sylvestris (Scotch pine): NIR (Q43090)
- Spinacia oleracea (Spinach): NIR (P05314)
- Synechococcus elongatus (strain ATCC 33912 / PCC 7942 / FACHB-805) (Anacystis nidulans R2): nirA (P39661)
- Zea mays (Maize): NIR (P17847)
